miRNA-mRNA Correlation-Network Modules in Human Prostate Cancer and the Differences between Primary and Metastatic Tumor Subtypes
miRNA-mRNA Correlation-Network Modules in Human Prostate Cancer and the Differences between Primary and Metastatic Tumor Subtypes. Wensheng Zhang, et al. PLoS One. 2012;7(6):e40130. PMC3387006, F7

The sub-network was extracted for modules p-module-5-ne(ps). All the connections except for those related to E2F5 are negative. Signal + indicates that at least one miRNA-target-site motif exists in the 3′ UTR sequence of the connected mRNA (gene).

Automatic matches of the figure's words to Homo sapiens gene names (unchecked): FST, SMAD3, TGFBR2, ID4, DCN, PPP2CB, THBS1, TGFBR1, TGFB2, LTBP1, E2F5, ROCK2
